MNXR110483: alpha 1,2-mannosyloligosaccharide alpha-D-mannohydrolase

Reaction: D-mannose (MNXM1364107) + G10694 (MNXM7899) = G00011 (MNXM6479) + H2O (WATER)
Not balanced or not checked.
Compounds:
- D-mannose (MNXM1364107; chebi:4208), C6H12O6, charge 0, SMILES OC[C@H]1OC(O)[C@@H](O)[C@@H](O)[C@@H]1O
- G10694 (MNXM7899; keggG:G10694)
- G00011 (MNXM6479; keggG:G00011)
- H2O (WATER; mnx:WATER), H2O, charge 0, SMILES [H]O[H]
EC numbers: 3.2.1.209 (endoplasmic reticulum Man9GlcNAc2 1,2-alpha-mannosidase)

The same reaction in each source database:
- KEGG R06722 (alpha 1,2-mannosyloligosaccharide alpha-D-mannohydrolase): H2O + G00011 <=> D-Mannose + G10694
